N-Cyclopropylammelide (cpd09848) in ModelSEED biochemistry

formula C6H8N4O2, charge 0, mass 168.0; SMILES O=c1nc(NC2CC2)[nH]c(=O)[nH]1; InChIKey BLNVGTGPKHCQME-UHFFFAOYSA-N

Synonyms: 2,4-Dihydroxy-6-(cyclopropylamino)-1,3,5-triazine; 2,4-dihydroxy-6-(cyclopropylamino)-1,3,5-triazine; 6-(cyclopropylamino)-1,3,5-triazine-2,4-diol

KEGG C14149; MetaCyc CPD-7405

Formed in:
- H2O + H+ + N-Cyclopropylammeline => NH3 + N-Cyclopropylammelide (rxn04780, EC 3.5.4.-)
Consumed in:
- H2O + H+ + N-Cyclopropylammelide <=> Cyanuric acid + Cyclopropylamine (rxn04781, EC 3.5.4.-)